Left side:
- (4Z,7Z,10Z,13Z,16Z,19Z)-docosahexaenoate: CHEBI:77016; formula C22H31O2, charge -1; SMILES CC/C=C\C/C=C\C/C=C\C/C=C\C/C=C\C/C=C\CCC(=O)[O-]
- O2 [dioxygen]: CHEBI:15379; formula O2, charge 0; SMILES O=O
Right side:
- (14R)-hydroperoxy-(4Z,7Z,10Z,12E,16Z,19Z)-docosahexaenoate [14(R)-HPDHE(1-)]: CHEBI:747871; formula C22H31O4, charge -1
Status: approved, chemically balanced.

Literature: PMID:26438098

These participants make up RHEA:89583: (4Z,7Z,10Z,13Z,16Z,19Z)-docosahexaenoate + O2 = (14R)-hydroperoxy-(4Z,7Z,10Z,12E,16Z,19Z)-docosahexaenoate
